Organism: Ehrlichia ruminantium (strain Welgevonden)

Sub-pathway: (S)-dihydroorotate from bicarbonate
Step 2 of 3: Aspartate carbamoyltransferase catalytic subunit, gene pyrB (Erum4250), UniProt Q5HBA3, EC 2.1.3.2
  carbamoyl phosphate + L-aspartate = N-carbamoyl-L-aspartate + phosphate + H(+) [RHEA:20013]
  Evidence for the pathway: by sequence model

Pathway: UMP biosynthesis via de novo pathway (pyrimidine metabolism) in Ehrlichia ruminantium (strain Welgevonden).
